Subunit: B4GALT1
Organism: Homo sapiens

Complexes listed under this subunit:
- B4GALT1 x3 [PDB; PDB:4eem, PDB:2ae7, PDB:2agd, PDB:4ee5, PDB:4ee4, PDB:3ee5, PDB:4eeg, PDB:4eeo]